Buthionine Sulfoximine
Mesocricetus auratus, Comparative Toxicogenomics Database, MeSH D019328

Effects on cell and tissue processes:
- Buthionine Sulfoximine results in decreased cellular response to virus, in Kidney, Cell Line (PMID 28241074)
- [Buthionine Sulfoximine results in decreased cellular response to virus] promotes the reaction [sodium arsenite results in increased positive regulation of stress granule assembly], in Kidney, Cell Line (PMID 28241074)
- [Buthionine Sulfoximine results in decreased cellular response to virus] which results in increased positive regulation of stress granule assembly, in Kidney, Cell Line (PMID 28241074)
- Buthionine Sulfoximine results in increased negative regulation of glutathione biosynthetic process, in Kidney, Cell Line (PMID 28241074)
- Buthionine Sulfoximine results in increased positive regulation of reactive oxygen species biosynthetic process, in Kidney, Cell Line (PMID 28241074)
- Buthionine Sulfoximine results in increased positive regulation of stress granule assembly, in Kidney, Cell Line (PMID 28241074)
